# N-methylhydantoinase (ATP-hydrolysing)
EC 3.5.2.14
Class: Hydrolases > Acting on carbon-nitrogen bonds, other than peptide bonds > In cyclic amides
Systematic name: N-methylhydantoin amidohydrolase (ATP-hydrolysing)
Also called: N-methylhydantoin amidohydrolase; methylhydantoin amidase; N-methylhydantoin hydrolase; N-methylhydantoinase; N-methylimidazolidine-2,4-dione amidohydrolase (ATP-hydrolysing)

Reaction
* ATP + N-methylhydantoin + 2 H2O = ADP + phosphate + N-carbamoylsarcosine

Reactions in KEGG
* ATP + N-Methylhydantoin + 2 H2O <=> ADP + Orthophosphate + N-Carbamoylsarcosine (R03187)

Substrates
* ATP; N-methylhydantoin; H2O

Products
* ADP; phosphate; N-carbamoylsarcosine

Pathways
* Arginine and proline metabolism (map00330)
* Metabolic pathways (map01100)

Orthologs
* N-methylhydantoinase A (hyuA, K01473)
* N-methylhydantoinase B (hyuB, K01474)

History
* EC 3.5.2.14 created 1989

References
* Kim JM et al. Amidohydrolysis of N-methylhydantoin coupled with ATP hydrolysis. Biochem Biophys Res Commun 142:1006-12 (1987) PMID:3827889
